A KEGG ortholog group

Pathways
Endocrine and other factor-regulated calcium reabsorption (map04961)

Functional classification
KEGG Orthology (KO) > Brite Hierarchies > Protein families: signaling and cellular processes > Domain-containing proteins not elsewhere classified
Domain-containing proteins not elsewhere classified > EF-hand domain-containing proteins > Other EF-hand domain-containing proteins

This ortholog is calbindin.
KEGG ortholog K14757
Symbol: CALB1, CALB

Genes in model organisms
Homo sapiens (human): CALB1
Mus musculus (house mouse): Calb1
Rattus norvegicus (rat): Calb1
Danio rerio (zebrafish): calb1

References
Parmentier M et al. Human 27-kDa calbindin complementary DNA sequence. Evolutionary and functional implications. Eur J Biochem 170:207-15 (1987) PMID:3691519
Koster HP et al. Calbindin-D28K facilitates cytosolic calcium diffusion without interfering with calcium signaling. Cell Calcium 18:187-96 (1995) PMID:8529259
